Relations of Homo sapiens SNX24 in Comparative Toxicogenomics Database, through Pathway Commons
This database curates links between chemicals and genes. Its gene-to-gene pairs are inferred by rule, often only because both genes are linked to the same chemical, so the cited papers may not show a direct effect.

SNX24 has its expression controlled by ESR2 [PMID 20404318]; NOG [PMID 27188386].
SNX24 has its state changed by AQP7 [PMID 11972053, 32406909]; AQP9 [PMID 11972053, 19341753, 32406909]; AS3MT [PMID 28537708, 32406909]; CTSL [PMID 23968587, 32406909]; GSTO1 [PMID 16930657, 32406909]; PNP [PMID 12928150, 19248796, 32406909]; SLCO1B1 [PMID 16479312, 32406909].
SNX24 is affected by (-)-epigallocatechin 3-gallate [PMID 22079256]; 17beta-estradiol [PMID 20404318, 31614463]; Enterolactone [PMID 19167446]; FR900359 [PMID 37730182]; Lactic Acid [PMID 30851411]; aflatoxin B1 [PMID 30157460]; aristolochic acid A [PMID 33212167]; arsenite(3-) [PMID 23974009, 32406909]; benzo[a]pyrene [PMID 19770486, 20106945, 21632981, 27901495]; benzo[a]pyrene diol epoxide I [PMID 19150397]; benzo[e]pyrene [PMID 30157460]; cinnamaldehyde [PMID 19524605]; cisplatin [PMID 27392435]; coumestrol [PMID 19167446]; crocidolite asbestos [PMID 25351596]; diallyl trisulfide [PMID 34995734]; dicrotophos [PMID 28302478]; dorsomorphin [PMID 27188386]; hydroquinone [PMID 31256213]; methapyrilene [PMID 30157460]; potassium chromate [PMID 22079256]; quercetin [PMID 21632981]; silicon dioxide [PMID 25351596]; sodium arsenite [PMID 34032870]; trichostatin A [PMID 24935251, 26272509, 27188386].
SNX24 is affected by valproic acid [PMID 23179753, 24383497, 26272509, 27188386, 28001369, 29154799]; vorinostat [PMID 26272509, 27188386].
SNX24 is in a complex with G3BP1.